Reaction: 1-[(8Z,11Z,14Z,17Z)-icosatetraenoyl]-sn-glycero-3-phosphocholine (MNXM60759) [side 1] = 1-[(8Z,11Z,14Z,17Z)-icosatetraenoyl]-sn-glycero-3-phosphocholine (MNXM60759) [side 2]
Mass and charge balanced. Transport between compartments.
Compounds:
- 1-[(8Z,11Z,14Z,17Z)-icosatetraenoyl]-sn-glycero-3-phosphocholine (MNXM60759; chebi:86259), C28H50NO7P, charge 0, SMILES CC/C=C\C/C=C\C/C=C\C/C=C\CCCCCCC(=O)OC[C@@H](O)COP(=O)([O-])OCC[N+](C)(C)C

The same reaction in each source database:
- BiGG: 1-Eicosatetraenoylglycerophosphocholine (Delta 8, 11, 14, 17), Sn1-Lpc (20:4) [model boundary] = 1-Eicosatetraenoylglycerophosphocholine (Delta 8, 11, 14, 17), Sn1-Lpc (20:4) [extracellular]
- BiGG: 1-Eicosatetraenoylglycerophosphocholine (Delta 8, 11, 14, 17), Sn1-Lpc (20:4) [cytosol] = 1-Eicosatetraenoylglycerophosphocholine (Delta 8, 11, 14, 17), Sn1-Lpc (20:4) [extracellular]
- VMH: 1-Eicosatetraenoylglycerophosphocholine (Delta 8, 11, 14, 17), Sn1-Lpc (20:4) [extracellular] => 1-Eicosatetraenoylglycerophosphocholine (Delta 8, 11, 14, 17), Sn1-Lpc (20:4) [cytosol]

Names: Exchange of 1-Eicosatetraenoylglycerophosphocholine (Delta 8, 11, 14, 17), Sn1-Lpc (20:4); Transport of 1-Eicosatetraenoylglycerophosphocholine (Delta 8, 11, 14, 17), Sn1-Lpc (20:4), Vescicular

Source identifiers: BiGG EX_pcholn204_hs_e, BiGG PCHOLN204_HSt1e, VMH PCHOLN204_HSt1e
MetaNetX MNXR156979
